# SCHMID_COL_UP

Organism: Arabidopsis thaliana
Source: PlantGSEA

Induced genes in the overlap between top 500 genes ranked by change between day 0 and 7 in Col (Table S4 PubmedID:14573523)

Genes (101):
AG, AGL20, AGL42, AGL8, AP1, AP3, ASPGB1, AT1G02190, AT1G03710, AT1G22160, AT1G35290, AT1G54020, AT1G75170, AT2G03550, AT2G16210, AT2G17280, AT2G20870, AT2G34810, AT2G35820, AT3G06160, AT3G06220, AT3G12460, AT3G26590, AT3G28500, AT3G53310,
AT3G58770, AT4G00870, AT4G07670, AT4G11310, AT4G14695, AT4G19430, AT4G23680, AT4G25830, AT4G34400, AT5G09300, AT5G22430, AT5G37540, AT5G44630, AT5G47600, ATAF1, AtHB23, BAT1, CAL, CER4, CIPK9, CRC, CSLE1, CYP705A19, CYP706A3, CYP714A1,
CYP96A9, CYS2, DJ1A, ENDO3, ERD5, FAF2, FLS1, FPF1, GAMT2, GRF8, HAI1, HB-3, iqd33, JAL23, KCS1, LFY, LHCB4.3, LNG1, LNG2, MES16, MES5, MIOX2, MLP328, NRT1.7, PARC6,
PGDH, PI, RABH1a, REM1, RLP29, RVE2, SEP1, SEP2, SEP3, SEP4, SPL15, SPL2, SPL3, SPL4, SPL5, THA1, THI2.1, TI2, UFO, UGT71C3, UGT84A1, VSP1, WSD1, XTH15, XTH6,
ZFHD1

Collection: Literature
